# hexamethonium
Type: synthetic organic

Targets:
1. nicotinic acetylcholine receptor α2 subunit [CHRNA2] (channel blocker, non-selective; human)
2. nicotinic acetylcholine receptor α3 subunit [CHRNA3] (channel blocker, non-selective; human; α3β4)
3. nicotinic acetylcholine receptor α3 subunit [CHRNA3] (channel blocker, non-selective; human; α3β2)
4. nicotinic acetylcholine receptor α4 subunit [CHRNA4] (channel blocker, non-selective; pIC50 4.5-5.2; human; α4β2)
5. nicotinic acetylcholine receptor α4 subunit [CHRNA4] (channel blocker, non-selective; pIC50 4.0; human; α4β4)
6. nicotinic acetylcholine receptor α6 subunit [CHRNA6] (channel blocker, non-selective; pIC50 4.0; human; α6/α3β2β3 chimera)